Organism: Mus musculus
Source: miRTarBase
Content: experimentally tested microRNA to target interactions; genes are those of the organism named

Repressed targets with strong evidence (3):
- Arid4b (AT-rich interaction domain 4B): Luciferase reporter assay (site UUUCUUGACAAGCUGACUUGGCACUUA, AUUCCAAUCUCUGUUUGGCACUUG); PMID 23447578
- Ccnd1 (cyclin D1): Luciferase reporter assay, Western blotting, Immunoprecipitaion (IP), Immunofluorescence, qRT-PCR; PMID 32907860
- Cdx2 (caudal type homeobox 2): Luciferase reporter assay, Western blotting, Immunoprecipitaion (IP), Immunofluorescence, qRT-PCR; PMID 32907860

Weak evidence from HITS-CLIP, PMID 21258322 (3):
Pik3c2a Lrp2bp Ifngr2

Weak evidence from HITS-CLIP, PMID 23142080 (2):
- Agtrap (angiotensin II, type I receptor-associated protein)
- Fam168b (family with sequence similarity 168, member B)

Weak evidence from HITS-CLIP, PMID 23597149 (3):
Mup7, Mup13, Serpinf2

Weak evidence from HITS-CLIP, PMID 25083871 (4):
Pdp2, Strbp, Myl6b, Dnajb1

microRNA: mmu-miR-290a-3p
